Pactamycin biosynthetic gene cluster (DoBISCUIT) (part 2 of 2)

Organism: Streptomyces pactum; strain ATCC 27456 (=NBRC 13433)

- pctO ptmM (Pact_00160, AB303063 20808-22544, +): hypothetical protein. 5.3 uncharacterized protein (biosynthesis involved)
  PMID 17827660: Cloning of the pactamycin biosynthetic gene cluster and characterization of a crucial glycosyltransferase prior to a unique cyclopentane ring formation. (J Antibiot (Tokyo). , 2007) PMID 19670201: Deciphering pactamycin biosynthesis and engineered production of new pactamycin analogues. (Chembiochem. , 2009) PMID 21513878: Biosynthetic studies and genetic engineering of pactamycin analogs with improved selectivity toward malarial parasites. (Chem Biol. , 2011) Curator's comment: [PMID:17827660] Pactamycin生合成遺伝子クラスターの報告。 PctO: C-methyltransferase 相同性より機能付けされている。 このORFの機能解析はされていない。 シクロペンタン環の修飾過程において、3つのmethyltransferases PctJ(Pact_00110), PctN(Pact_00150), PctO(このORF)によりcyclopentane ringに3つの炭素を付着する反応を行っていると推測している。 [PMID:19670201] S.pactum ATCC27456のPactamycin生合成遺伝子クラスターの報告。 PtmM: Radical SAM+B12 binding domain PtmMの機能解析はされていない。 [PMID:21513878] putative tailoring genesの解析報告(S.pactum ATCC27456)。 PtmM: Radical SAM C-methyltransferases ptmM knockout mutantはpactamycinあるいはそのanalogsが検出出来なかったことから、PtmMはpactamycin生合成に関与するとしている。相補実験により機能回復を見ている。PtmLとPtmMがC-6,C-7の付着を触媒するかもしれないと推測している。PtmMの機能解析はされていない。
- pctP ptmN (Pact_00170, AB303063 22548-23603, +): putative oxidoreductase. 3.3 modification reduction
  PMID 17827660: Cloning of the pactamycin biosynthetic gene cluster and characterization of a crucial glycosyltransferase prior to a unique cyclopentane ring formation. (J Antibiot (Tokyo). , 2007) PMID 19670201: Deciphering pactamycin biosynthesis and engineered production of new pactamycin analogues. (Chembiochem. , 2009) Curator's comment: [PMID:17827660] Pactamycin生合成遺伝子クラスターの報告。 PctP: NAD dependent dehydrogenase 相同性より機能付けされている。 このORFの機能解析はされていない。 シクロペンタン環の修飾過程において、cyclopentane中間体はputative dehydrogenase PctE or PctPによってoxidation and cyclizationが起こりエネジオール中間体を経由してそのisomerへ異性化されると推測している。 [PMID:19670201] S.pactum ATCC27456のPactamycin生合成遺伝子クラスターの報告。 PtmN: oxidoreductase PtmNの機能解析はされていない。 Related Reference ACC Q2I8V6 PmId PMID 16461673: Catabolism of 1,5-anhydro-D-fructose in Sinorhizobium morelense S-30.7.5: discovery, characterization, and overexpression of a new 1,5-anhydro-D-fructose reductase and its application in sugar analysis and rare sugar synthesis. (Appl Environ Microbiol. , 2006) Curator's comment: Ensifer adhaerens (Sinorhizobium morelense)_afr 1,5-anhydro-D-fructose reductase(EC 1.1.1.292) UniProt entry name変更有り:Q2I8V6_9RHIZ→AFR_ENSAD --- Sinorhizobium morelense(UniProtでは E.adhaerens) S-30.7.5株由来の1,5-anhydro-D-fructose(AF) reductaseの単離およびcharacterization. nativeだけでなく、His(6)-tagged recombinant(E.coliにて発現)も作製。 AFから1,5-anhydro-D-mannitol(AM)への触媒活性を確認。 -->NADPH-dependent monomeric reductase Family/Domain FD IPR000683, IPR004104 Curator's comment: [IPR000683] Oxidoredu
- pctQ ptmO (Pact_00180, AB303063 24687-23914, -): putative hydrolase. 3.4 other modification
  PMID 17827660: Cloning of the pactamycin biosynthetic gene cluster and characterization of a crucial glycosyltransferase prior to a unique cyclopentane ring formation. (J Antibiot (Tokyo). , 2007) PMID 19670201: Deciphering pactamycin biosynthesis and engineered production of new pactamycin analogues. (Chembiochem. , 2009) Curator's comment: [PMID:17827660] Pactamycin生合成遺伝子クラスターの報告。 PctQ: hydrolase 相同性より機能付けされている。 このORFの機能解析はされていない。 3-Aminoacetophenone生合成経路において最終段階でPctQが関与するとしている。形成されたbeta-ketoacyl CoAはputative hydrolase PctQによりhydrolyzedされ、beta-keto-acid productはdecarboxyl化され3-aminoacetophenoneが産出すると推定している。 [PMID:19670201] S.pactum ATCC27456のPactamycin生合成遺伝子クラスターの報告。 PtmO: hydrolase or acyltransferase PtmOの機能解析はされていない。 Related Reference ACC Q83WC8 PmId PMID 12542698: Role of Acinetobacter calcoaceticus 3,4-dihydrocoumarin hydrolase in oxidative stress defence against peroxoacids. (Eur J Biochem. , 2003) Curator's comment: Acinetobacter calcoaceticus Dihydrocoumarin hydrolase(EC 3.1.1.35)_dch dchをE. coliで発現させて、aromatic lactonesに対するhydrolysis活性とmonochlorodimedonに対するorganic acid-assisted bromination活性の両方を持つことを示している。
- pctR ptmP (Pact_00190, AB303063 24797-25432, +): putative phosphotransferase. 3.4 other modification
  PMID 17827660: Cloning of the pactamycin biosynthetic gene cluster and characterization of a crucial glycosyltransferase prior to a unique cyclopentane ring formation. (J Antibiot (Tokyo). , 2007) PMID 19670201: Deciphering pactamycin biosynthesis and engineered production of new pactamycin analogues. (Chembiochem. , 2009) Curator's comment: [PMID:17827660] Pactamycin生合成遺伝子クラスターの報告。 PctR: phosphopantetheinyl transferase 相同性より機能付けされている。 このORFの機能解析はされていない。 6-methylsalicylic acid moietyの生合成に関与すると考えられており、PctSのACP(Pact_00200)とPctKのputative discrete ACP(Pact_00120)を修飾するのための経路特異的な4'-phosphopantetheinyl transferasesとして機能しているのではないかと推測している。 [PMID:19670201] S.pactum ATCC27456のPactamycin生合成遺伝子クラスターの報告。 PtmP: phosphopantetheinyl transferase PtmPの機能解析はされていない。 Family/Domain FD IPR003542 Curator's comment: [IPR003542] Enterobactin synthetase-like, component D (Family) function; phosphotransferase activity, for other substituted phosphate groups
- pctS ptmQ (Pact_00200, AB303063 31973-26388, -): polyketide synthase 6-methylsalicylic acid synthase. iterative 6-methylsalicylic acid; 1.1 PKS; EC 2.3.1.165
  modules and substrates: 1 acetyl-CoA; malonyl-CoA
  domain order (lower case is inactive): KS - AT - TH - KR - ACP
  PMID 17827660: Cloning of the pactamycin biosynthetic gene cluster and characterization of a crucial glycosyltransferase prior to a unique cyclopentane ring formation. (J Antibiot (Tokyo). , 2007) PMID 19670201: Deciphering pactamycin biosynthesis and engineered production of new pactamycin analogues. (Chembiochem. , 2009) PMID 21513878: Biosynthetic studies and genetic engineering of pactamycin analogs with improved selectivity toward malarial parasites. (Chem Biol. , 2011) Curator's comment: [PMID:17827660] Pactamycin生合成遺伝子クラスターの報告。 PctS: iterative type I PKS InterPro: KS-AT-KR-ACP 相同性より機能付けされている。 このORFの機能解析はされていない。 PctSは6-methylsalicylic acid (6-MSA)を形成に関与すると推測しており、その生合成経路は2つの仮説を立てている。 ・PctK(discrete ACP)へacetyl-CoAと共にPctT(ketoacyl-ACP synthase)が運ばれpriming reactionが起こりPctS(iterative type I PKS)により6-MSAを合成。 ・PctSがacetyl-CoAとself-primingし6-MSAを合成。産生した6-MSAはPctKと一緒にPctTにより活性化し6-MSA-ACPを合成。 [PMID:19670201] S.pactum ATCC27456のPactamycin生合成遺伝子クラスターの報告。 PtmQ: PKS(6-methylsalicylic acid synthase) ポリケタイド合成酵素遺伝子(ptmQ)はhost S.lividansにおいて6-methylsalicylic acid (6-MSA) synthesisをsupportした。 S. pactumでのptmQの不活性株はpactamycinとpactamycate生産能が欠損するが、2つの新しいpactamycin analogues(de-6-MSA-pactamycin and de-6-MSA-pactamycate)が得られたことから6-MSAの合成に関与すると示唆された。 また、NBRC株にて6-MSA合成に関与するとされたpctK,T,Mに相当するptmI,R,Kは6-MSAの合成ではなく3-aminoacetophenoneの側鎖形成に関与するのではないかとSchemeで示している。これに関して本文中記述なし。 [PMID:21513878] putative tailoring genesの解析報告(S.pactum ATCC27456)。 ptmHとptmQのdouble knockout mutantでは新規化合物de-6MSA-7-demethy
- pctT ptmR (Pact_00210, AB303063 33046-31970, -): putative 6-methylsalicylyltransferase. 6-methylsalicylic acid; 3.4 other modification
  PMID 17827660: Cloning of the pactamycin biosynthetic gene cluster and characterization of a crucial glycosyltransferase prior to a unique cyclopentane ring formation. (J Antibiot (Tokyo). , 2007) Curator's comment: Pactamycin生合成遺伝子クラスターの報告。 PctT: ketoacyl-ACP synthase 相同性より機能付けされている。 このORFの機能解析はされていない。 PctTは6-methylsalicylic acid (6-MSA)を形成に関与すると推測しており、その生合成経路は2つの仮説を立てている。 ・PctK(discrete ACP)へacetyl-CoAと共にPctT(ketoacyl-ACP synthase)が運ばれpriming reactionが起こりPctS(iterative type I PKS)により6-MSAを合成。 ・PctSがacetyl-CoAとself-primingし6-MSAを合成。産生した6-MSAはPctKと一緒にPctTにより活性化し6-MSA-ACPを合成。 Related Reference ACC B7TWM5 PmId PMID 19670201: Deciphering pactamycin biosynthesis and engineered production of new pactamycin analogues. (Chembiochem. , 2009) Curator's comment: S.pactum ATCC27456のPactamycin生合成遺伝子クラスターの報告。 PtmR: 3-oxoacyl-(ACP) synthase このORF(Pact_00210)と1aa短い配列でPtmRとして登録している。PtmRの機能解析はされていない。 NBRC株にて6-MSA合成に関与するとされたPctK,T,Mに相当するORF PtmI,R,Kは6-MSAの合成ではなく3-aminoacetophenoneの側鎖形成に関与すると推測している。これに関して本文中記述なし。 ACC Q0R4P5 NITE Chth_00090 PmId PMID 19266533: Dissection of two acyl-transfer reactions centered on acyl-S-carrier protein intermediates for incorporating 5-chloro-6-methyl-O-methylsalicyclic acid into chlorothricin. (Chembiochem. , 2009) Curator's comment: Streptomyces antibioticus ChlB3 [DoBISCUIT]6-methylsalicylyltransferase 異種性発現、精製したChlB1 ACP domain, ChlB2, ChlB3, ChlB6を使い、ChlB1(PKS)-ACPからChlB2(ACP)への6-methylsalicyl transferがChlB3によるものであり、ChlB6ではできないことをHPLCで確認している。6-methylsalicyl
- pctU ptmS (Pact_00220, AB303063 34577-33060, -): putative carboxylic acid--CoA ligase putative acyl-CoA synthetase. 3.4 other modification; EC 6.2.1.-
  PMID 17827660: Cloning of the pactamycin biosynthetic gene cluster and characterization of a crucial glycosyltransferase prior to a unique cyclopentane ring formation. (J Antibiot (Tokyo). , 2007) Curator's comment: Pactamycin生合成遺伝子クラスターの報告。 PctU: acyl-CoA synthetase 相同性より機能付けされている。 このORFの機能解析はされていない。 PctUはrifamycin生合成のRifA PKSの initial A domain(PKS CoL domain)に似ている。これは、3-amino-5-hydroxybenzoic acid (AHBA)のadenylationを触媒し、PKSの下流のpeptidyl carrier proteinにそれをloadingすることが知られている。3-aminobenzoic acidとAHBAの構造が似ていることから、3-aminobenzoic acidはPctUによりbeta-ketoacyl CoA中間体を形成するacetyl-CoAとの縮合反応を触媒するかもしれないと推測している。 Related Reference ACC Q9LAR4 PmId PMID 1847615: ( , ) Curator's comment: Bradyrhizobium japonicum Malonyl CoA synthetase(blr0509) identity: 26% [PmId:1847615] Rhizobium japonicumのMCSを精製、酵素活性を測定している。 [PmId:10871057] 大腸菌にクローニング、Malonyl-CoA synthetase (MCS)の評価実験をおこなったところ、MCSであることを示した。また、Lys175、His211はmalonyl-AMP(ATP←→AMP)変換に、Glu308は、malonate binding siteなのではないかと示唆している。 ACC B7TWM6 PmId PMID 19670201: Deciphering pactamycin biosynthesis and engineered production of new pactamycin analogues. (Chembiochem. , 2009) Curator's comment: S.pactum ATCC27456のPactamycin生合成遺伝子クラスターの報告。 PtmS: acyl-CoA synthetase このORF(Pact_00220)と1aa違いでPtmSとして登録している。PtmSの機能解析はされていない。 Conflict Sequence A (306..306) Comment conflict with B7TWM6 (G)
- pctV ptmT (Pact_00230, AB303063 35908-34574, -): aminotransferase/dehydratase. 3-aminoacetophenone; 3.4 other modification
  PMID 17827660: Cloning of the pactamycin biosynthetic gene cluster and characterization of a crucial glycosyltransferase prior to a unique cyclopentane ring formation. (J Antibiot (Tokyo). , 2007) PMID 19670201: Deciphering pactamycin biosynthesis and engineered production of new pactamycin analogues. (Chembiochem. , 2009) PMID 23744829: A single PLP-dependent enzyme PctV catalyzes the transformation of 3-dehydroshikimate into 3-aminobenzoate in the biosynthesis of pactamycin. (Chembiochem. , 2013) PMID 26426567: Mechanism-Based Trapping of the Quinonoid Intermediate by Using the K276R Mutant of PLP-Dependent 3-Aminobenzoate Synthase PctV in the Biosynthesis of Pactamycin. (Chembiochem. , 2015) Curator's comment: [PMID:17827660](2007) S. pactum NBRC 13433のPactamycin生合成遺伝子クラスターの報告。 PctV: aminotransferase 相同性より機能付けされている。 このORFの機能解析はされていない。 PctC と PctV はpct clusterの中に存在するputative aminotransferasesをコードすると予測しており、これらのどちらかがアミノ基転移に関与すると推定している。相同性を示すタンパクの基質構造の相関から、PctVが相対的に小さなdehydroshikimate分子のアミノ基転移ではなくcyclopentane環のアミノ基転移を触媒すると推測している。 --- [PMID:23744829](2013) S. pactum NBRC 13433_PctV, PctCの機能解析。 PctV, PctCの酵素活性を見ている。 PctVは3-dehydroshikimate(DHS) と L-glutamateと共に反応するが、PctCは3-dehydroqunate(DHQ), DHS, L-glutamateと反応させてもいずれとも産物を生産しなかった。カイネティクス解析から、PctVは基質として強く3-DHSを認識し、アミノ基転移反応を触媒する。 その結果、PMP(pyridoxamine 5'-phosphate)-DHS shiff-base中間体が形成され、その後3-aminobenzoateを生産するための2つの脱水反応をおこなうと提案した。 また、PctV反応における脱水過程はmetal cation依存性ではないことが示された。 Pactamycinは4つの窒素原子を持っており、PctVがL-glutamateからpactamycin
- pctW ptmU (Pact_00240, AB303063 36153-36908, +): putative oxidoreductase. 3.3 modification reduction
  PMID 17827660: Cloning of the pactamycin biosynthetic gene cluster and characterization of a crucial glycosyltransferase prior to a unique cyclopentane ring formation. (J Antibiot (Tokyo). , 2007) PMID 19670201: Deciphering pactamycin biosynthesis and engineered production of new pactamycin analogues. (Chembiochem. , 2009) Curator's comment: [PMID:17827660] Pactamycin生合成遺伝子クラスターの報告。 PctW: dehydrogenase/reductase 相同性より機能付けされている。このORFの機能解析はされていない。相同性より、PctE(Pact_00060)やPctP(Pact_00170)の代わりにdehydrogenase reactionsに関与しているかもしれないと予測している。 PctW(Pact_00240)とPctX(Pact_00250)は翻訳の向きが上流で機能的にアサインされたorfsと反対であるためこれらはpct clusterのoutsideかもしれないとも予測している。 [PMID:19670201] S.pactum ATCC27456のPactamycin生合成遺伝子クラスターの報告。 PtmU: hydrolase or acyltransferase PtmUの機能解析はされていない。 Related Reference ACC Q988B7 PmId Curator's comment: Rhizobium loti 3-oxoacyl-(Acyl-carrier protein) reductase (pldh-t)(mlr6807) 補助基質としてNAD+を利用。 mlr6807欠損株は唯一の炭素源、窒素源としてpyridoxine or pyridoxamineを含んだ培地では生育出来なかった。 mlr6807はvitamin B6 compoundsの資化に必須であり、pyridoxineのための分解経路で機能することが示された。 ACC Q9F5J1 PmId PMID 11959542: Biosynthetic gene cluster of simocyclinone, a natural multihybrid antibiotic. (Antimicrob Agents Chemother. , 2002) PMID 12115055: Cloning and analysis of the simocyclinone biosynthetic gene cluster of Streptomyces antibioticus Tu 6040. (Arch Microbiol. , 2002) Curator's comment: Streptomyces antibioticus Putative 3-keto-acyl-reductase SimD2(simJ1,simD2) [PMID:11959542] Streptomyces antibioticus Tü6040 simocyclinone biosynthe
- pctX ptmV (Pact_00250, AB303063 36946-37626, +): histidine phosphatase family protein. 5.2 function unknown
  PMID 17827660: Cloning of the pactamycin biosynthetic gene cluster and characterization of a crucial glycosyltransferase prior to a unique cyclopentane ring formation. (J Antibiot (Tokyo). , 2007) PMID 19670201: Deciphering pactamycin biosynthesis and engineered production of new pactamycin analogues. (Chembiochem. , 2009) Curator's comment: [PMID:17827660] Pactamycin生合成遺伝子クラスターの報告。 PctX: phosphatase 相同性より機能付けされている。 このORFの機能解析はされていない。 phosphoglycerate mutasesとホモロジーを示すことからphosphatase reactionに関与しているかもしれないと推測しているが、pactamycin生合成にこのようなphosphataseに関連した反応はない。pctX遺伝子産物はphosphatase activityの利用による転写制御システムに関与しているのかもしれないと予測している。 PctW(Pact_00240)とPctX(Pact_00250)は翻訳の向きが上流で機能的にアサインされたorfsと反対であるためこれらはpct clusterのoutsideかもしれないとも予測している。 [PMID:19670201] S.pactum ATCC27456のPactamycin生合成遺伝子クラスターの報告。 PtmV: phosphoglycerate mutase PtmVの機能解析はされていない。 Family/Domain FD IPR013078 Curator's comment: [IPR013078] Histidine phosphatase superfamily, clade-1 (Domain)
- orf2 ptmW (Pact_00260, AB303063 38551-39366, +): hypothetical protein. 5.4 hypothetical protein
  note: orf2
  PMID 17827660: Cloning of the pactamycin biosynthetic gene cluster and characterization of a crucial glycosyltransferase prior to a unique cyclopentane ring formation. (J Antibiot (Tokyo). , 2007) PMID 19670201: Deciphering pactamycin biosynthesis and engineered production of new pactamycin analogues. (Chembiochem. , 2009) Curator's comment: [PMID:17827660] Pactamycin生合成遺伝子クラスターの報告。 orf1とPctAの間に存在する1926bpのnon-coding regionが、pct clusterの境界(outside)になるかもしれないと述べており、これと同様の理由でOrf2の前が境界だと推定している。遺伝子欠損株によるPactamycinの発現確認はしていない。 [PMID:19670201] S.pactum ATCC27456のPactamycin生合成遺伝子クラスターの報告。 PtmW: hypothetical protein PtmWの機能解析はされていない。この株ではPtmA-Zがpactamaycin生合成遺伝子だとしており、このPtmWは生合成遺伝子だとしている。
- orf3 ptmX (Pact_00270, AB303063 40102-41397, +): hypothetical protein. 5.4 hypothetical protein
  note: orf3
  PMID 17827660: Cloning of the pactamycin biosynthetic gene cluster and characterization of a crucial glycosyltransferase prior to a unique cyclopentane ring formation. (J Antibiot (Tokyo). , 2007) PMID 19670201: Deciphering pactamycin biosynthesis and engineered production of new pactamycin analogues. (Chembiochem. , 2009) Curator's comment: [PMID:17827660] Pactamycin生合成遺伝子クラスターの報告。 orf3: integral membrane protein このORFの機能解析はされていない。 Orf3,Orf4に関しては、二次代謝産物生合成遺伝子との相同性がないことからPactamycin生合成遺伝子ではないだろうとしている。 [PMID:19670201] S.pactum ATCC27456のPactamycin生合成遺伝子クラスターの報告。 PtmX: integral membrane protein PtmXの機能解析はされていない。この株ではPtmA-Zがpactamaycin生合成遺伝子だとしており、このPtmXは生合成遺伝子だとしている。
- orf4 (Pact_00280, AB303063 41963-42898, +): hypothetical protein(fragment). 5.4 hypothetical protein

PKS Type: TypeI iterative
Starter Unit: acetyl-CoA
Chain Length: 4
Sugar Unit: none
Classification: Aminocyclitol
Activity: Antibacterial, Antiprotozoal, Antitumor, Antiviral, Toxic
Composition: C28H38N4O8, Pactamycin

References
Cloning of the pactamycin biosynthetic gene cluster and characterization of a crucial glycosyltransferase prior to a unique cyclopentane ring formation. Kudo F, Kasama Y, Hirayama T, Eguchi T. J Antibiot (Tokyo). 60 (2007) 492-503, PMID 17827660
Deciphering pactamycin biosynthesis and engineered production of new pactamycin analogues. Ito T, Roongsawang N, Shirasaka N, Lu W, Flatt PM, Kasanah N, Miranda C, Mahmud T. Chembiochem. 10 (2009) 2253-65, PMID 19670201
Biosynthetic studies and genetic engineering of pactamycin analogs with improved selectivity toward malarial parasites. Lu W, Roongsawang N, Mahmud T. Chem Biol. 18 (2011) 425-31, PMID 21513878
A single PLP-dependent enzyme PctV catalyzes the transformation of 3-dehydroshikimate into 3-aminobenzoate in the biosynthesis of pactamycin. Hirayama A, Eguchi T, Kudo F. Chembiochem. 14 (2013) 1198-203, PMID 23744829
Mechanism-Based Trapping of the Quinonoid Intermediate by Using the K276R Mutant of PLP-Dependent 3-Aminobenzoate Synthase PctV in the Biosynthesis of Pactamycin. Hirayama A, Miyanaga A, Kudo F, Eguchi T. Chembiochem. 16 (2015) 2484-90, PMID 26426567